Equation: N-acetyl-D-glucosamine + ATP = N-acetyl-D-glucosamine 6-phosphate + ADP + H(+)
Left side:
- N-acetyl-D-glucosamine: CHEBI:506227; formula C8H15NO6, charge 0; SMILES CC(=O)N[C@H]1C(O)O[C@H](CO)[C@@H](O)[C@@H]1O
- ATP [ATP(4−)]: CHEBI:30616; formula C10H12N5O13P3, charge -4; SMILES Nc1ncnc2c1ncn2[C@@H]1O[C@H](COP(=O)([O-])OP(=O)([O-])OP(=O)([O-])[O-])[C@@H](O)[C@H]1O
Right side:
- N-acetyl-D-glucosamine 6-phosphate [N-acetyl-D-glucosamine 6-phosphate(2−)]: CHEBI:57513; formula C8H14NO9P, charge -2; SMILES CC(=O)N[C@H]1C(O)O[C@H](COP(=O)([O-])[O-])[C@@H](O)[C@@H]1O
- ADP [ADP(3−)]: CHEBI:456216; formula C10H12N5O10P2, charge -3; SMILES Nc1ncnc2c1ncn2[C@@H]1O[C@H](COP(=O)([O-])OP(=O)([O-])[O-])[C@@H](O)[C@H]1O
- H(+) [hydron]: CHEBI:15378; formula H, charge 1; SMILES [H+]
Reaction SMILES (left to right): CC(=O)N[C@H]1C(O)O[C@H](CO)[C@@H](O)[C@@H]1O.NC1=NC=NC2=C1N=CN2[C@@H]1O[C@H](COP(=O)([O-])OP(=O)([O-])OP(=O)([O-])[O-])[C@@H](O)[C@H]1O>>CC(=O)N[C@H]1C(O)O[C@H](COP(=O)([O-])[O-])[C@@H](O)[C@@H]1O.NC1=NC=NC2=C1N=CN2[C@@H]1O[C@H](COP(=O)([O-])OP(=O)([O-])[O-])[C@@H](O)[C@H]1O.[H+]
Status: approved, chemically balanced.

Enzymes curated in Swiss-Prot (78 proteins, 78 organisms):
- Candida albicans (strain SC5314 / ATCC MYA-2876) (Yeast): HXK1 (Q59RW5; physiological direction left-to-right; experimental; PMID:11298769)
- Clostridium acetobutylicum (strain ATCC 824 / DSM 792 / JCM 1419 / IAM 19013 / LMG 5710 / NBRC 13948 / NRRL B-527 / VKM B-1787 / 2291 / W): murK (Q97ML3; experimental; PMID:21784936)
- Escherichia coli (strain K12): nagK (P75959; experimental; PMID:15489439)
- Homo sapiens (Human): NAGK (Q9UJ70; physiological direction left-to-right; experimental; PMID:22692205)
- Mus musculus (Mouse): Nagk (Q9QZ08; physiological direction left-to-right; experimental; PMID:10824116)
- Rattus norvegicus (Rat): Nagk (P81799; physiological direction left-to-right; experimental; PMID:9523722)
- Saccharomyces cerevisiae (strain ATCC 204508 / S288c) (Baker's yeast): NGK1 (Q06204; physiological direction left-to-right; experimental; PMID:36216916)
- Shewanella sp. (strain ANA-3): agaK (A0KYQ6; experimental; PMID:22711537)
- Aliivibrio fischeri (strain ATCC 700601 / ES114) (Vibrio fischeri): nagK (Q5E4Z3; by sequence model)
- Aliivibrio fischeri (strain MJ11) (Vibrio fischeri): nagK (B5FEF2; by sequence model)
- Aliivibrio salmonicida (strain LFI1238) (Vibrio salmonicida (strain LFI1238)): nagK (B6EKQ4; by sequence model)
- Bos taurus (Bovine): NAGK (Q3SZM9; physiological direction left-to-right; by similarity)
- Citrobacter koseri (strain ATCC BAA-895 / CDC 4225-83 / SGSC4696): nagK (A8AHU6; by sequence model)
- Dictyostelium discoideum (Social amoeba): nagk (Q54PM7)
- Erwinia tasmaniensis (strain DSM 17950 / CFBP 7177 / CIP 109463 / NCPPB 4357 / Et1/99): nagK (B2VDQ9; by sequence model)
- Escherichia coli (strain 55989 / EAEC): nagK (B7LG53; by sequence model)
- Escherichia coli (strain ATCC 8739 / DSM 1576 / NBRC 3972 / NCIMB 8545 / WDCM 00012 / Crooks): nagK (B1IUE6; by sequence model)
- Escherichia coli (strain K12 / DH10B): nagK (B1XA29; by sequence model)
- Escherichia coli (strain K12 / MC4100 / BW2952): nagK (C4ZS59; by sequence model)
- Escherichia coli (strain SE11): nagK (B6I9J7; by sequence model)
- Escherichia coli (strain SMS-3-5 / SECEC): nagK (B1LI25; by sequence model)
- Escherichia coli (strain UTI89 / UPEC): nagK (Q1RD35; by sequence model)
- Escherichia coli O127:H6 (strain E2348/69 / EPEC): nagK (B7UPY3; by sequence model)
- Escherichia coli O139:H28 (strain E24377A / ETEC): nagK (A7ZKM3; by sequence model)
- Escherichia coli O157:H7: nagK (Q8X8E1; by sequence model)
- Escherichia coli O157:H7 (strain EC4115 / EHEC): nagK (B5YWJ2; by sequence model)
- Escherichia coli O17:K52:H18 (strain UMN026 / ExPEC): nagK (B7NAZ7; by sequence model)
- Escherichia coli O1:K1 / APEC: nagK (A1AA13; by sequence model)
- Escherichia coli O45:K1 (strain S88 / ExPEC): nagK (B7MJA6; by sequence model)
- Escherichia coli O6:H1 (strain CFT073 / ATCC 700928 / UPEC): nagK (Q8FIM5; by sequence model)
- Escherichia coli O6:K15:H31 (strain 536 / UPEC): nagK (Q0TIV5; by sequence model)
- Escherichia coli O7:K1 (strain IAI39 / ExPEC): nagK (B7NKG0; by sequence model)
- Escherichia coli O8 (strain IAI1): nagK (B7LX53; by sequence model)
- Escherichia coli O81 (strain ED1a): nagK (B7MTP9; by sequence model)
- Escherichia coli O9:H4 (strain HS): nagK (A7ZZ76; by sequence model)
- Escherichia fergusonii (strain ATCC 35469 / DSM 13698 / CCUG 18766 / IAM 14443 / JCM 21226 / LMG 7866 / NBRC 102419 / NCTC 12128 / CDC 0568-73): nagK (B7LPQ4; by sequence model)
- Haemophilus influenzae (strain 86-028NP): nagK (Q4QP08; by sequence model)
- Haemophilus influenzae (strain ATCC 51907 / DSM 11121 / KW20 / Rd): nagK (P44554; by sequence model)
- Histophilus somni (strain 129Pt) (Haemophilus somnus): nagK (Q0I4A5; by sequence model)
- Mannheimia succiniciproducens (strain KCTC 0769BP / MBEL55E): nagK (Q65SC6; by sequence model)
- Mesocricetus auratus (Golden hamster): NAGK (P86200; physiological direction left-to-right; by similarity)
- Pasteurella multocida (strain Pm70): nagK (Q9CMX5; by sequence model)
- Pectobacterium atrosepticum (strain SCRI 1043 / ATCC BAA-672) (Erwinia carotovora subsp. atroseptica): nagK (Q6D662; by sequence model)
- Pectobacterium carotovorum subsp. carotovorum (strain PC1): nagK (C6DKQ4; by sequence model)
- Photobacterium profundum (strain SS9): nagK (Q6LRC2; by sequence model)
- Salmonella agona (strain SL483): nagK (B5F8D3; by sequence model)
- Salmonella arizonae (strain ATCC BAA-731 / CDC346-86 / RSK2980): nagK (A9MG95; by sequence model)
- Salmonella choleraesuis (strain SC-B67): nagK (Q57QD5; by sequence model)
- Salmonella dublin (strain CT_02021853): nagK (B5FK86; by sequence model)
- Salmonella enteritidis PT4 (strain P125109): nagK (B5QXB6; by sequence model)
- Salmonella gallinarum (strain 287/91 / NCTC 13346): nagK (B5RB82; by sequence model)
- Salmonella heidelberg (strain SL476): nagK (B4TFJ6; by sequence model)
- Salmonella newport (strain SL254): nagK (B4T3Q8; by sequence model)
- Salmonella paratyphi A (strain AKU_12601): nagK (B5BAF5; by sequence model)
- Salmonella paratyphi A (strain ATCC 9150 / SARB42): nagK (Q5PGR8; by sequence model)
- Salmonella paratyphi B (strain ATCC BAA-1250 / SPB7): nagK (A9N4M6; by sequence model)
- Salmonella paratyphi C (strain RKS4594): nagK (C0Q772; by sequence model)
- Salmonella schwarzengrund (strain CVM19633): nagK (B4TTJ1; by sequence model)
- Salmonella typhi: nagK (Q8Z7H9; by sequence model)
- Salmonella typhimurium (strain LT2 / SGSC1412 / ATCC 700720): nagK (Q8ZPZ9)
- Shigella boydii serotype 4 (strain Sb227): nagK (Q31ZH6; by sequence model)
- Shigella dysenteriae serotype 1 (strain Sd197): nagK (Q32EX9; by sequence model)
- Shigella flexneri: nagK (Q83RR9; by sequence model)
- Shigella flexneri serotype 5b (strain 8401): nagK (Q0T5R7; by sequence model)
- Shigella sonnei (strain Ss046): nagK (Q3Z2Z8; by sequence model)
- Vibrio atlanticus (strain LGP32) (Vibrio splendidus (strain Mel32)): nagK (B7VNU4; by sequence model)
- Vibrio cholerae serotype O1 (strain ATCC 39315 / El Tor Inaba N16961): nagK (Q9KRV2; by sequence model)
- Vibrio parahaemolyticus serotype O3:K6 (strain RIMD 2210633): nagK (Q87PK8; by sequence model)
- Vibrio vulnificus (strain CMCP6): nagK (Q8D9M7; by sequence model)
- Vibrio vulnificus (strain YJ016): nagK (Q7MKQ9; by sequence model)
- Yersinia enterocolitica serotype O:8 / biotype 1B (strain NCTC 13174 / 8081): nagK (A1JL75; by sequence model)
- Yersinia pestis: nagK (Q0WGE8)
- Yersinia pestis bv. Antiqua (strain Antiqua): nagK (Q1C6R0)
- Yersinia pestis bv. Antiqua (strain Nepal516): nagK (Q1CI48)
- Yersinia pseudotuberculosis serotype I (strain IP32953): nagK (Q669P5; by sequence model)
- Yersinia pseudotuberculosis serotype IB (strain PB1/+): nagK (B2K721; by sequence model)
- Yersinia pseudotuberculosis serotype O:1b (strain IP 31758): nagK (A7FH52; by sequence model)
- Yersinia pseudotuberculosis serotype O:3 (strain YPIII): nagK (B1JI57; by sequence model)

Literature: PMID:36216916, PMID:11298769, PMID:22711537, PMID:36002575, PMID:15489439, PMID:39304040, PMID:22692205, PMID:21784936

Enzyme classification: EC 2.7.1.59, N-acetylglucosamine kinase
Gene Ontology function: GO:0045127 N-acetylglucosamine kinase activity
Cross-references: EcoCyc N-ACETYLGLUCOSAMINE-KINASE-RXN; MetaCyc N-ACETYLGLUCOSAMINE-KINASE-RXN; KEGG R01201
Rhea entry RHEA:17417.
